A drug

Properties
- Formula: C27H43N3O4
- Exact mass: 473.3254
- Mol weight: 473.65

Efficacy
- Antineoplastic, Tubulin polymerization inhibitor

Pathways of the targets
- Gap junction (hsa04540)

This drug is Taltobulin (USAN/INN).
KEGG drug D06001

Classification
- Target-based classification of drugs > Not elsewhere classified > Cellular process > Cytoskeleton > TUBB

Cross-references
- CAS: 228266-40-8
- PubChem: 47207659
- LigandBox: D06001
